Inhibition, Mitochondrial Electron Transport Chain Complexes
Key event 105, AOP-Wiki

Level of organisation: Molecular
Downstream events: Increase, Oxidative Stress; Decrease, Mitochondrial membrane potential; Increase, Mitochondrial dysfunction
Taxa (evidence): Homo sapiens (moderate), rat (moderate), mouse (moderate)

Part of:
- Inhibition of mitochondrial electron transport chain (ETC) complexes leading to kidney toxicity (AOP 437, as molecular initiating event)
- Kidney failure induced by inhibition of mitochondrial electron transfer chain through apoptosis, inflammation and oxidative stress pathways (AOP 447, as key event)
- Mitochondrial complexes inhibition leading to left ventricular function decrease via increased myocardial oxidative stress (AOP 479, as molecular initiating event)
- Mitochondrial complexes inhibition leading to heart failure via decreased ATP production (AOP 480, as molecular initiating event)

How it works:
The electron transport chain, otherwise known as the respiratory chain, is composed of large protein complexes (CI, CII, CIII, CIV, CV) and two freely mobile electron transfer carriers, ubiquinone and cytochrome c, which are embedded in the inner membrane cristae of the mitochondria (Zhao et al., 2019). Three of these complexes (CI, CIII, CIV; NADH dehydrogenase, cytochrome c reductase, and cytochrome c oxidase, respectively) act as proton pumps and contribute to the formation of an electrochemical proton gradient across the inner mitochondrial membrane, which then drives ATP synthesis by complex V (ATP synthase) (Alberts et al., 2014). In eukaryotes, the electron transport chain is the major site of ATP production via oxidative phosphorylation. Superoxides (O2‑) are generated in low quantities as by-products of oxidative phosphorylation during electron transfer. The O2‑ released into the inter-membrane space (IMS) by CIII can be converted into H2O2 in a reaction catalyzed by superoxide dismutase 1 and H2O2 then may diffuse into the cytoplasm (Zhao et al., 2019). Superoxides behave as signalling molecules important in cell proliferation, hypoxia adaption, and cell fate determination but when present in excess or unregulated, induce cell damage and death.
While it is well known that heavy metals target the mitochondria, the exact mechanism of this targeting and inhibition is poorly understood (Belyaeva et al., 2012; Gobe & Crane, 2010). Respiratory complexes CI and CIII are shown to be particularly susceptible to perturbation by heavy metals such as chromium and cadmium (Adiele et al., 2012; Santos et al., 2007). In addition, Uranyl Acetate (UA) induced nephrotoxicity has been linked to the impairment of CII and CIII leading to inhibition of the mitochondrial electron transport chain (Shaki et al., 2012; Shaki & Pourahmad, 2013).
Several studies have been conducted in order to understand the exact mechanisms of inhibition by heavy metals. They show that these divalent cations bind to electron transport chain enzyme complexes and modify them, disturbing electron transfer and redox reactions (Blajszczak & Bonini, 2017). For example, rotenone blocks Complex I (Li et al., 2003) and cadmium has the capability to noncompetitively inhibit CIII (Wang et al., 2004). This blocking and inhibition interrupts the transport of electrons through the respiratory chain, specifically resulting in the increase of semiubiquinone formation and subsequently the generation of mitochondrial superoxides (Li et al., 2003). Shaki et al. (2012) have shown, as well, that uranyl acetate (UA) interferes with CII and CIII activity. Function of the electron transport chain can also be suppressed by indirect effects of heavy metals: cisplatin causes oxidative damage of mitochondrial membrane lipids such as cardiolipin, impacting mitochondrial membrane potential (MMP). This lipid is responsible for maintaining the inner mitochondrial membrane structure and linking CIII and CIV in a super complex through which protons and electrons move, producing ATP (Santos et al., 2007). Cardiolipin function is therefore vital and its disruption results in inhibition of mitochondrial integrity and function.
The inhibition of the electron transport chain initiates a sequence of events in the mitochondria, including: overproduction of reactive oxygen species (ROS); a reduced ability for oxidative phosphorylation and therefore decreased ATP synthesis; a lowered ATP/ADP ratio; the release of cytochrome c from the mitochondrial cristae; and the collapse of mitochondrial membrane potential (MMP) (Shaki et al., 2012; Adiele et al., 2012). All of these occurrences contribute to overall mitochondrial dysfunction and more adverse outcomes.

How it is measured or detected:
Assay Type & Measured Content | Description | Dose Range Studied | Assay Characteristics (Length / Ease of use/Accuracy)
MTT assay Measuring enzymatic activity of the electron transport system (Thiebault et al., 2007; Shaki et al., 2012) | CII and CIII, transmembrane electrical potential change was measured. The metabolic activity of mitochondrial complex II was assayed by measuring the reduction of MTT to a blue formazan compound. Mitochondrial suspensions were incubated with different concentrations of uranyl acetate prior to addition of MTT. The product of formazan crystals were dissolved in DMSO and the absorbance at 570nm was measured with an ELISA reader. | 50, 100 and 500 μM of uranyl acetate; 0-1000µM U | Long Easy/Difficult High accuracy (mathematical measurement) Medium Precision
Cell Respiration Assay Measuring cellular oxygen consumption and uptake (Belyaeva et al., 2012) | Cell respiration is determined polarographically with the help of a Clark oxygen electrode in a thermostatic water-jacketed vessel with magnetic stirring at 37°C. PC12 cells (107 cells) were incubated in 10 mL of the complete DMEM medium (with serum) in Petri dishes for different lengths of time with various concentrations of the corresponding heavy metal, then collected by centrifugation and transferred to the DMEM medium without serum. | 10, 50, 100, or 500 μM | Long Difficult Medium accuracy (estimated spectrophotometrically)
Luciferin-luciferase assay (ATP determination) Measuring ATP content of the cell (Li et al., 2003) | For ATP measurement, a commercially available luciferin-luciferase assay kit was used. Briefly, HL-60 cells were treated with various concentrations of rotenone for 24 h and then collected. After a single wash with ice-cold PBS, cells were lysed with the somatic cell ATP-releasing reagent provided by the kit. Luciferin substrate and luciferase enzyme were added and bioluminescence was assessed on a spectroflurometer. Whole-cell ATP content was determined by running an internal standard. | 0-1000nM of rotenone | Short Easy High accuracy and precision
Cytochrome c binding domain determination Measuring identification of the inhibitory site of Cd in CIII (Wang et al., 2004) | Cytochrome c binding domain determination was performed in 2 ml of an assay mixture containing 30 mM phosphate, 100 mM KCl, 2 mM KCN, and 0.1% DM, pH 7.0. The final concentration of the electron donor DBH2 ranged from 20 to 400 µM. The final concentration of the mitochondrial protein was 13.7 mg/ml. The reaction was started with addition of cytochrome c. DBH2 binding determination was done in the same reaction system as described above. The final concentration of DBH2 was 20 µM. The reaction was started with addition of DBH2. | 5-40µM Cytochrome c | Short Easy High accuracy and precision
Enzyme Activity Determination (Kruiderig et al., 1997) | “Enzymatic activities of the complexes I to IV were determined by dual wavelength spectrophotometry with an Aminco Dual Wavelength 2 ATM UV-VIS spectrophotometer (Silver Spring, MD). All concentrations below are final concentrations. Complex I (NADH:ubiquinone oxidoreductase) activity was determined at 340 nm with 380 nm as reference wavelength, with a slit width of 3.0 nm according to Estornell et al. (1993). The assay was performed with 10 to 30 mg protein in a final volume of 1 ml of buffer, pH 7.4, containing 10 mM Tris-HCl, 50 mM KCl, 1 mM EDTA and 2 mM KCN. After addition of 75 ml of 1 mM NADH and stabilization of the signal, the reaction was started by addition of 100 ml of 1 mM ubiquinone-10. The activity was calculated from the rate of decrease of NADH (e 5 5.5 mM21 cm21) per mg protein. Complex II (succinate dehydrogenase) activity was determined by the difference in absorbency between 270 and 330 nm according to Estornell et al. (1993). The assay was performed with 10 to 30 mg protein in a final volume of 1 ml of 50 mM potassium phosphate buffer, pH 7.4, containing 100 mM EDTA, 1 mM KCN and 0.1% (w/v) BSA. After addition of 80 ml of 1 mM ubiquinone-0 and stabilization of the signal, the reaction was started by addition of 100 ml of 0.1 M sodium succinate. The activity was calculated from the rate of decrease in ubiquinone (e 5 9.6 mM21 cm21). Complex III (Ubiquinol-cytochrome c reductase) activity was determined by the difference in absorbency between 550 and 580 nm according to Birch-Machin et al. (1993b). The assay was performed with 10 to 30 mg protein in a final volume of 1 ml of 25 mM potassium phosphate buffer, pH 7.2, containing 5 mM MgCl2, 2 mM KCN, 2.5 mg/ml BSA, 2 mg/ml rotenone and 0.5 mM N-D-maltoside. After addition of 10 ml of 3.5 mM ubiquinol and stabilization of the signal, the reaction was started by the addition of 10 ml of 1.5 mM cytochrome cIII. The activity was calculated from the rate of reduction of cytochrome cIII (e 5 19 mM21 cm21). Complex IV (cytochrome c oxidase) activity was determined by the 640 Kruidering et al. Vol. 280 Downloaded from jpet.aspetjournals.org at ASPET Journals on June 28, 2019 difference in absorbency between 550 and 580 nm according to BirchMachin et al. (1993a). The assay was performed with 10 to 30 mg protein in a final volume of 1 ml of 25 mM potassium phosphate buffer, pH 7.0, containing 0.5 mM N-D-maltoside. After addition of 10 ml of 1.5 mM cytochrome cII and stabilization of the signal, the reaction was started by the addition of 10 to 30 mg cells. The activity was calculated from the rate of increase in absorbency caused by oxidation of cytochrome cII to cytochrome cIII (e 5 19 mM21 cm21). All activities were expressed per microgram of protein, which was determined according to Lowry et al. (1951)” | |

Taxonomic applicability:
The inhibition of mitochondrial electron transport chain can occur in any eukaryotic cell.

References:
Adiele, R. C., Stevens, D., & Kamunde, C. (2012). Differential inhibition of electron transport chain enzyme complexes by cadmium and calcium in isolated rainbow trout (oncorhynchus mykiss) hepatic mitochondria. Toxicological Sciences, 127(1), 110-119. doi:10.1093/toxsci/kfs091
Alberts, B., Johnson, A., Lewis, J., Raff, M., Roberts, K., & Walter, P. (2014). Molecular biology of the cell. New York: Garland Science. Retrieved from https://www.ncbi.nlm.nih.gov/books/NBK21054/
Belyaeva, E. A., Sokolova, T. V., Emelyanova, L. V., & Zakharova, I. O. (2012). Mitochondrial electron transport chain in heavy metal-induced neurotoxicity : Effects of cadmium , mercury , and copper. Thescientificworld, 2012, 1-14. doi:10.1100/2012/136063
Blajszczak, C., & Bonini, M. G. (2017). Mitochondria targeting by environmental stressors : Implications for redox cellular signaling. Toxicology, 391, 84-89. doi:10.1016/j.tox.2017.07.013
Gobe, G., & Crane, D. (2010). Mitochondria, reactive oxygen species and cadmium toxicity in the kidney. Toxicology Letters, 198(1), 49-55. doi:https://doi.org/10.1016/j.toxlet.2010.04.013
Li, N., Ragheb, K., Lawler, G., Sturgis, J., Rajwa, B., Melendez, J. A., & Robinson, J. P. (2003). Mitochondrial complex I inhibitor rotenone induces apoptosis through enhancing mitochondrial reactive oxygen species production. The Journal of Biological Chemistry, 278(10), 8516-8525. doi:M210432200 [pii]
Ma, L., Liu, J., Dong, J., Xiao, Q., Zhao, J., & Jiang, F. (2017). Toxicity of Pb2+ on rat liver mitochondria induced by oxidative stress and mitochondrial permeability transition. Toxicol.Res., 6, 822. doi:10.1039/c7tx00204a
Prakash, C., Soni, M., & Kumar, V. (2015). Biochemical and molecular alterations following arsenic-induced oxidative stress and mitochondrial dysfunction in rat brain. Biol.Trace Elem.Res., 167, 121-129. doi:10.1007/s12011-015-0284-9
Santos, N. A. G., Catão, C. S., Martins, N. M., Curti, C., Bianchi, M. L. P., & Santos, A. C. (2007). Cisplatin-induced nephrotoxicity is associated with oxidative stress, redox state unbalance, impairment of energetic metabolism and apoptosis in rat kidney mitochondria. Archives of Toxicology, 81(7), 495-504. doi:10.1007/s00204-006-0173-2
Shaki, F., Hosseini, M. J., Ghazi-Khansari, M., & Pourahmad, J. (2012). Toxicity of depleted uranium on isolated rat kidney mitochondria. Biochimica Et Biophysica Acta - General Subjects, 1820(12), 1940-1950. doi:10.1016/j.bbagen.2012.08.015
Shaki, F., Hosseini, M., Ghazi-Khansari, M., & Pourahmad, J. (2013). Depleted uranium induces disruption of energy homeostasis and oxidative stress in isolated rat brain mitochondria. Metallomics, 5(6), 736-744. doi:10.1039/c3mt00019b
Thiébault, C., Carrière, M., Milgram, S., Simon, A., Avoscan, L., & Gouget, B. (2007). Uranium induces apoptosis and is genotoxic to normal rat kidney (NRK-52E) proximal cells. Toxicological Sciences : An Official Journal of the Society of Toxicology, 98(2), 479-487. doi:kfm130 [pii]
Wang, Y., Fang, J., Leonard, S. S., & Krishna Rao, K. M. (2004). Cadmium inhibits the electron transfer chain and induces reactive oxygen species. Free Radical Biology and Medicine, 36(11), 1434-1443. doi:10.1016/j.freeradbiomed.2004.03.010
Yu, L., Li, W., Chu, J., Chen, C., Li, X., Tang, W., . . . Xiong, Z. (2021). Uranium inhibits mammalian mitochondrial cytochrome c oxidase and ATP synthase. Environmental Pollution, 271, 116377. doi:10.1016/j.envpol.2020.116377
Zhao, R., Jiang, S., Zhang, L., & Yu, Z. (2019). Mitochondrial electron transport chain, ROS generation and uncoupling (review). International Journal of Molecular Medicine, 44(1), 3-15. doi:10.3892/ijmm.2019.4188